Pathway figure: Review of recent molecular pathology of bladder urothelial carcinoma
Paper: Review of recent molecular pathology of bladder urothelial carcinoma. Peng Su, et al. Discov Oncol. 2025 Dec;16(NA). PMC11954783, F3

Caption: Schematic representation of MEK/ERK signaling pathway
